# Mitophagy
KEGG network variation map nt06536, Homo sapiens
Category: Pathway view; Cellular process

Members
  PINK-Parkin-independent ubiquitin-mediated mitophagy (N01756): AMBRA1 -> PINK1 -> (PRKN,ARIH1,SIAH1,HUWE1) -> Outer_membrane_protein == (SQSTM1,OPTN,NDP52,TAX1BP1,NBR1) == LC3-II
  PINK-Parkin-independent ubiquitin-mediated mitophagy, ubiquitin E3 ligase (N01757): PINK1 -> PRKN -> Outer_membrane_protein
  TBK1-mediated autophagosome formation (N01140): TBK1 -> (SQSTM1,OPTN,NDP52,TAX1BP1,NBR1) == LC3-II
  INK1-Parkin-mediated MFN2 degradation, VCP-OPA1 (N01759): VCP -| MFN1/2 == OPA1
  Endosomal Rab cycles (N01760): RAB5(GDP) -- RABGEF1 -> RAB5(GTP) -- (MON1+CCZ1) -> RAB7(GTP) -- (TBC1D15,TBC1D17) -> RAB7(GDB)

Diseases
  Parkinson disease (H00057)
  Parkinsonian syndrome (H01600)

Cross-references
  PATH: hsa04137
